# YWHAG
Type: protein
Organism: Homo sapiens
Identifier: P61981
Protein name: 14-3-3 protein gamma

Curated causal relations that act on it:
LATS2 (Serine/threonine-protein kinase LATS2) up-regulates YWHAG by phosphorylation at Ser59 (VVGARRSsWRVISSI).
  Evidence (PMID 21118956; Homo sapiens): Phosphorylation of 14-3-3_ on s59 by lats2. Ser(58) phosphorylation and lys(49) acetylation of 14-3-3_ occur in a coordinated time-dependent manner to regulate 14-3-3_ homodimerization. 14-3-3_ ser(58) phosphorylation is required for star interactions under control conditions,
  Evidence (PMID 25086053; Homo sapiens): Phosphorylation of 14-3-3_ on s59 by lats2. Ser(58) phosphorylation and lys(49) acetylation of 14-3-3_ occur in a coordinated time-dependent manner to regulate 14-3-3_ homodimerization. 14-3-3_ ser(58) phosphorylation is required for star interactions under control conditions,